Organism: Homo sapiens

Regulation collected from pathway and interaction resources:
WNT1 (Proto-oncogene Wnt-1) activates [this gene product] [CellCall, CellTalkDB, EMBRACE, Fantom5, HINT, HPMR, HPRD, NetPath, Ramilowski2015, SIGNOR, STRING, Wang, connectomeDB2020, iTALK; PMID 1545408415454080, 15454084, 11448771]
WNT3 (Proto-oncogene Wnt-3) activates [this gene product] [CellCall, CellTalkDB, EMBRACE, Fantom5, HPMR, Ramilowski2015, STRING, Wang, connectomeDB2020, iTALK; PMID 15454084, 18528331, 15]
WNT3A (Protein Wnt-3a) activates [this gene product] [CellCall, CellTalkDB, EMBRACE, Fantom5, NetPath, Ramilowski2015, SIGNOR, STRING, Wang, connectomeDB2020, iTALK; PMID 22303445, 20093360, 22653731]
WNT8A (Protein Wnt-8a) activates [this gene product] [CellCall, SignaLink3, Wang, connectomeDB2020; PMID 10097073, 23331499, 28733458]
RSPO1 (R-spondin-1) acts on [this gene product] [CellTalkDB, Fantom5, NetPath, STRING, iTALK; PMID 32196115, 17976036]
RSPO3 (R-spondin-3) acts on [this gene product] [CellTalkDB, Cellinker, EMBRACE, Fantom5, NetPath, Ramilowski2015, STRING, connectomeDB2020, iTALK; PMID 16543246, 17976036]
RYK (Inactive tyrosine-protein kinase RYK) activates [this gene product] [CellChatDB-cofactors, HPRD, NetPath, PhosphoPoint, SIGNOR, SPIKE; PMID 15454084, 17035295]
WNT5A (Protein Wnt-5a) activates [this gene product] [CellCall, CellChatDB, CellTalkDB, EMBRACE, Fantom5, NetPath, Ramilowski2015, STRING, Wang, connectomeDB2020, iTALK; PMID 21518267, 20093360]
WNT5B (Protein Wnt-5b) activates [this gene product] [CellCall, CellChatDB, NetPath, Wang, connectomeDB2020; PMID 20093360, 26849959]
IGFBP4 (Insulin-like growth factor-binding protein 4) acts on [this gene product] [CellTalkDB, Cellinker, EMBRACE, Fantom5, Ramilowski2015, STRING, connectomeDB2020, iTALK; PMID 18528331]
WNT10A (Protein Wnt-10a) activates [this gene product] [CellCall, Wang, connectomeDB2020; PMID 28733458]
WNT11 (Protein Wnt-11) activates [this gene product] [CellCall, CellChatDB, Wang, connectomeDB2020; PMID 29717114]
WNT2 (Protein Wnt-2) activates [this gene product] [CellCall, CellTalkDB, Fantom5, Ramilowski2015, STRING, Wang, connectomeDB2020, iTALK; PMID 23815780]
WNT4 (Protein Wnt-4) activates [this gene product] [CellCall, CellTalkDB, Wang; PMID 32103204]
WNT7B (Protein Wnt-7b) activates [this gene product] [CellCall, Wang, connectomeDB2020; PMID 28733458]
WNT9B (Protein Wnt-9b) activates [this gene product] [CellCall, Wang, connectomeDB2020; PMID 28733458]
ZNRF3 (E3 ubiquitin-protein ligase ZNRF3) inhibits [this gene product] [KEGG-MEDICUS, SIGNOR; PMID 22575959]
Signalling regulators without a cited paper, each activates [this gene product]: ATP6V0A4, ATP6V0D1, ATP6V0D2, ATP6V1B1, ATP6V1D, ATP6V1F, ATP6V1G1, ATP6V1G2, ATP6V1G3, ATP6V1H, WNT10B, WNT16, WNT2B, WNT6, WNT7A, WNT8B, WNT9A [Wang]; ROR1, ROR2 [CellChatDB-cofactors]
Signalling regulators without a cited paper, each inhibits [this gene product]: RNF43 [KEGG-MEDICUS]; SFRP1, SFRP2, SFRP4, SFRP5 [Wang]
ELK1 (ETS domain-containing protein Elk-1) induces transcription of [this gene product] [ExTRI, NTNU.Curated; PMID 15809770]
PAX4 (Paired box protein Pax-4) induces transcription of [this gene product] [ExTRI, NTNU.Curated; PMID 15809770]
Binding partners, no direction known: [this gene product] [HINT, NetPath; PMID 28467818, 31086346, 15454084]; PSMD4 [Cui2007, Wang]

Intercellular roles and location: cell surface, cell surface ligand, extracellular, intracellular, ligand, plasma membrane, plasma membrane transmembrane, receptor, secreted, transmembrane
NetPath pathways: Wnt
SignaLink pathways: WNT

Target: FZD8
Identifier: Q9H461
Protein name: Frizzled-8